EC 1.1.1.78: methylglyoxal reductase (NADH)

Other names: D-lactaldehyde dehydrogenase; methylglyoxal reductase; methylglyoxal reductase (NADH-dependent)
Class: Oxidoreductases (EC 1.-.-.-) > Acting on the CH-OH group of donors (EC 1.1.-.-) > With NAD(+) or NADP(+) as acceptor (EC 1.1.1.-)
Reaction catalysed:
- (R)-lactaldehyde + NAD(+) = methylglyoxal + NADH + H(+)
Rhea reactions: (R)-lactaldehyde + NAD(+) = methylglyoxal + NADH + H(+) (RHEA:24528)
Comments:
- This mammalian enzyme differs from the yeast enzyme, EC 1.1.1.283, by its cosubstrate requirement, reaction direction, and enantiomeric preference.
Cofactors recorded on its proteins: Zn(2+) (1)

Swiss-Prot proteins (1 in 1 organisms):
- Saccharomyces cerevisiae (strain ATCC 204508 / S288c) (Baker's yeast): ADH1 (P00330)
